Compound: Morphine-6-glucuronide
KEGG compound C16578

[Properties]
- Formula: C23H27NO9
- Exact mass: 461.1686
- Mol weight: 461.46

[Reactions]
- Morphine + UDP-glucuronate <=> Morphine-6-glucuronide + UDP (R08263, EC 2.4.1.17)

[Pathways]
- Drug metabolism - cytochrome P450 (map00982)
- Bile secretion (map04976)

[Classification]
- Glycosides > O-glycosides > Glycoalkaloid

[Cross-references]
- CAS: 20290-10-2
- PubChem: 51090907
- ChEBI: 80581
- J-GLOBAL: J277.761D
